Curated chemical-gene interactions, Comparative Toxicogenomics Database
Organism: Homo sapiens

Interactions in context:
- the compound inhibits the reaction [[osteum co-treated with Palmitic Acid] results in decreased expression of ADIPOQ mRNA] (PMID 31454063)
- the compound inhibits the reaction [[osteum co-treated with Palmitic Acid] results in decreased expression of ADIPOQ protein] (PMID 31454063)
- the compound inhibits the reaction [[osteum co-treated with Palmitic Acid] results in decreased expression of ADIPOR1 protein] (PMID 31454063)
- the compound inhibits the reaction [[osteum co-treated with Palmitic Acid] results in decreased expression of ADIPOR2 protein] (PMID 31454063)
- the compound inhibits the reaction [[osteum co-treated with Palmitic Acid] results in increased expression of FGF2 mRNA] (PMID 31454063)
- the compound inhibits the reaction [[osteum co-treated with Palmitic Acid] results in increased expression of PDGFA mRNA] (PMID 31454063)

Effects on cell and tissue processes:
- the compound inhibits the reaction [[[osteum co-treated with Palmitic Acid] affects ATP metabolic process] which results in decreased abundance of Adenosine Triphosphate], in Kidney Tubules, Proximal, Cell Line, Transformed (PMID 31454063)
- the compound inhibits the reaction [[osteum co-treated with Palmitic Acid] results in increased lipid oxidation], in Kidney Tubules, Proximal, Cell Line, Transformed (PMID 31454063)
- the compound inhibits the reaction [[osteum co-treated with Palmitic Acid] results in decreased mitochondrial DNA replication], in Kidney Tubules, Proximal, Cell Line, Transformed, Mitochondria (PMID 31454063)
- the compound inhibits the reaction [[[osteum co-treated with Palmitic Acid] affects reactive oxygen species metabolic process] which results in increased abundance of Reactive Oxygen Species], in Kidney Tubules, Proximal, Cell Line, Transformed (PMID 31454063)

Compound: MRI-1867 (MeSH C000722997)
